Margarine
Homo sapiens, Comparative Toxicogenomics Database, MeSH D008383

Interactions in context:
- FADS1 gene SNP affects the susceptibility to Margarine (PMID 21793953)
- FADS2 gene SNP affects the susceptibility to Margarine (PMID 21793953)
